atg5 (ZFIN:ZDB-GENE-040801-149)
Organism: Danio rerio
Type: Gene Ontology causal activity model

Annotated activities:
- atg5 acts causally upstream of or within autophagosome assembly [PMID 24441423]
- atg5 acts causally upstream of or within autophagy [PMID 24441423]
- atg5 acts causally upstream of or within nervous system development [PMID 22082871]
- atg5 acts causally upstream of or within regulation of skeletal muscle tissue regeneration [PMID 27467399]
- atg5 acts causally upstream of or within heart development [PMID 24441423]